Reaction: Clorobiocic acid + dTDP-5-dimethyl-L-lyxose <-> dTDP + Novclobiocin 105 (SABIO-RK)